RHEA:21432: malate dehydrogenase [NAD(P)(+)] (part 1 of 2)

Enzyme classification: EC 1.1.1.299, malate dehydrogenase [NAD(P)(+)]; EC 1.1.1.37, (S)-malate dehydrogenase (NAD(+), oxaloacetate-forming)
Equation: (S)-malate + NAD(+) = oxaloacetate + NADH + H(+)
Left side:
- (S)-malate [(S)-malate(2−)]: CHEBI:15589; formula C4H4O5, charge -2; SMILES O=C([O-])C[C@H](O)C(=O)[O-]
- NAD(+) [NAD(1−)]: CHEBI:57540; formula C21H26N7O14P2, charge -1; SMILES NC(=O)c1ccc[n+]([C@@H]2O[C@H](COP(=O)([O-])OP(=O)([O-])OC[C@H]3O[C@@H](n4cnc5c(N)ncnc54)[C@H](O)[C@@H]3O)[C@@H](O)[C@H]2O)c1
Right side:
- oxaloacetate [oxaloacetate(2−)]: CHEBI:16452; formula C4H2O5, charge -2; SMILES O=C([O-])CC(=O)C(=O)[O-]
- NADH [NADH(2−)]: CHEBI:57945; formula C21H27N7O14P2, charge -2; SMILES NC(=O)C1=CN([C@@H]2O[C@H](COP(=O)([O-])OP(=O)([O-])OC[C@H]3O[C@@H](n4cnc5c(N)ncnc54)[C@H](O)[C@@H]3O)[C@@H](O)[C@H]2O)C=CC1
- H(+) [hydron]: CHEBI:15378; formula H, charge 1; SMILES [H+]
Reaction SMILES (left to right): O=C([O-])C[C@H](O)C(=O)[O-].NC(=O)C1=CC=C[N+]([C@@H]2O[C@H](COP(=O)([O-])OP(=O)([O-])OC[C@H]3O[C@@H](N4C=NC5=C4N=CN=C5N)[C@H](O)[C@@H]3O)[C@@H](O)[C@H]2O)=C1>>O=C([O-])CC(=O)C(=O)[O-].NC(=O)C1=CN([C@@H]2O[C@H](COP(=O)([O-])OP(=O)([O-])OC[C@H]3O[C@@H](N4C=NC5=C4N=CN=C5N)[C@H](O)[C@@H]3O)[C@@H](O)[C@H]2O)C=CC1.[H+]
Status: approved, chemically balanced.
Gene Ontology function: GO:0030060 L-malate dehydrogenase (NAD+) activity
Cross-references: Reactome R-HSA-70979.7; Reactome R-HSA-9856871.3; EcoCyc MALATE-DEH-RXN; MetaCyc MALATE-DEH-RXN; KEGG R00342
Specific form of: a (2S)-2-hydroxycarboxylate + NAD(+) = a 2-oxocarboxylate + NADH + H(+) (RHEA:34555)

Enzymes curated in Swiss-Prot (602 proteins, 566 organisms):
- Aeropyrum pernix (strain ATCC 700893 / DSM 11879 / JCM 9820 / NBRC 100138 / K1): mdh, Malate dehydrogenase (Q9YEA1; experimental; PMID:19555779)
- Arabidopsis thaliana (Mouse-ear cress): PMDH1, Malate dehydrogenase 1, peroxisomal (O82399; by sequence model); MDH2, Malate dehydrogenase 2, cytoplasmic (P57106; by sequence model); MDH1, Malate dehydrogenase 1, cytoplasmic (P93819; experimental; PMID:29194485); MDH3, Malate dehydrogenase 3, cytoplasmic (Q9FJU0; curator inference); At3g15020, Malate dehydrogenase 2, mitochondrial (Q9LKA3; experimental; PMID:26203119); At3g47520, Malate dehydrogenase, chloroplastic (Q9SN86; by sequence model); PMDH2, Malate dehydrogenase 2, peroxisomal (Q9ZP05; by sequence model); At1g53240, Malate dehydrogenase 1, mitochondrial (Q9ZP06; experimental; PMID:26203119)
- Archaeoglobus fulgidus (strain ATCC 49558 / DSM 4304 / JCM 9628 / NBRC 100126 / VC-16): mdh, Malate dehydrogenase (O08349; experimental; PMID:19555779)
- Caenorhabditis elegans: mdh-2, Malate dehydrogenase, mitochondrial (O02640; experimental; PMID:34619358); mdh-1, Malate dehydrogenase, cytoplasmic (Q9UAV5; experimental; PMID:34619358)
- Corynebacterium glutamicum (strain ATCC 13032 / DSM 20300 / JCM 1318 / BCRC 11384 / CCUG 27702 / LMG 3730 / NBRC 12168 / NCIMB 10025 / NRRL B-2784 / 534): mdh, Malate dehydrogenase (Q8NN33; experimental; PMID:16233457)
- Escherichia coli (strain K12): mdh, Malate dehydrogenase (P61889; experimental; PMID:2993232, PMID:7028159)
- Flavobacterium frigidimaris: mdh, Malate dehydrogenase (Q25QU7; experimental; PMID:16306697)
- Haloarcula marismortui (strain ATCC 43049 / DSM 3752 / JCM 8966 / VKM B-1809) (Halobacterium marismortui): mdh, Malate dehydrogenase (Q07841; experimental; PMID:8476859)
- Homo sapiens (Human): PHGDH, D-3-phosphoglycerate dehydrogenase (O43175; experimental; PMID:25406093); MDH1, Malate dehydrogenase, cytoplasmic (P40925; physiological direction left-to-right and right-to-left; experimental; PMID:2449162, PMID:3052244); MDH2, Malate dehydrogenase, mitochondrial (P40926; experimental; PMID:27989324)
- Methanocaldococcus jannaschii (strain ATCC 43067 / DSM 2661 / JAL-1 / JCM 10045 / NBRC 100440) (Methanococcus jannaschii): comC, L-sulfolactate dehydrogenase (Q58820; experimental; PMID:10850983, PMID:11451450); mdh, L-malate dehydrogenase (Q60176; experimental; PMID:10850983, PMID:10998181, PMID:19555779, PMID:39494471)
- Methanothermobacter marburgensis (strain ATCC BAA-927 / DSM 2133 / JCM 14651 / NBRC 100331 / OCM 82 / Marburg) (Methanobacterium thermoautotrophicum): mdh, Malate dehydrogenase (D9PVI7; experimental; PMID:9639601)
- Methanothermus fervidus (strain ATCC 43054 / DSM 2088 / JCM 10308 / V24 S): mdh, L-sulfolactate dehydrogenase (P16142; experimental; PMID:10850983, PMID:11451450)
- Moritella sp. (strain 2D2): mdh, Malate dehydrogenase (Q7X3X5; experimental; PMID:15043884)
- Moritella sp. (strain 5710): mdh, Malate dehydrogenase (P48364; experimental; PMID:15043884)
- Nicotiana tabacum (Common tobacco): Malate dehydrogenase, mitochondrial (P82816; experimental); MD1, Malate dehydrogenase (Q9FSF0; experimental; PMID:17945329)
- Pyrobaculum islandicum (strain DSM 4184 / JCM 9189 / GEO3): mdh, Malate dehydrogenase (A1RS58; experimental; PMID:17487443)
- Streptomyces avermitilis (strain ATCC 31267 / DSM 46492 / JCM 5070 / NBRC 14893 / NCIMB 12804 / NRRL 8165 / MA-4680): mdh, Malate dehydrogenase (Q82HS2; experimental; PMID:20845078)
- Streptomyces coelicolor (strain ATCC BAA-471 / A3(2) / M145): mdh, Malate dehydrogenase (Q9K3J3; experimental; PMID:21071865)
- Syntrophobacter fumaroxidans (strain DSM 10017 / MPOB): mdh, Malate dehydrogenase (A0LFF8; experimental; PMID:8900056)
- Taenia solium (Pork tapeworm): MDH, Malate dehydrogenase, cytoplasmic (F1C7I4; experimental; PMID:19277715, PMID:21439955)
- Thermosulfidibacter takaii (strain DSM 17441 / JCM 13301 / NBRC 103674 / ABI70S6): mdh, Malate dehydrogenase (A0A0S3QTC6; experimental; PMID:29420286)
- Zea mays (Maize): Malate dehydrogenase, cytoplasmic (Q08062; experimental; PMID:23313174)
- Acidiphilium cryptum (strain JF-5): mdh, Malate dehydrogenase (A5G320; by sequence model)
- Acidovorax delafieldii (Pseudomonas delafieldii): mdh, Malate dehydrogenase (P80540; by sequence model)
- Acidovorax ebreus (strain TPSY) (Diaphorobacter sp. (strain TPSY)): mdh, Malate dehydrogenase (B9MBP0; by sequence model)
- Acidovorax sp. (strain JS42): mdh, Malate dehydrogenase (A1W9K7; by sequence model)
- Acinetobacter baumannii (strain AB0057): mdh, Malate dehydrogenase (B7I9D2; by sequence model)
- Acinetobacter baumannii (strain AB307-0294): mdh, Malate dehydrogenase (B7GW58; by sequence model)
- Acinetobacter baumannii (strain ACICU): mdh, Malate dehydrogenase (B2HZ52; by sequence model)
- Acinetobacter baumannii (strain ATCC 17978 / DSM 105126 / CIP 53.77 / LMG 1025 / NCDC KC755 / 5377): mdh, Malate dehydrogenase (A3M928; by sequence model)
- Acinetobacter baumannii (strain AYE): mdh, Malate dehydrogenase (B0V6R7; by sequence model)
- Acinetobacter baumannii (strain SDF): mdh, Malate dehydrogenase (B0VQX5; by sequence model)
- Acinetobacter baylyi (strain ATCC 33305 / BD413 / ADP1): mdh, Malate dehydrogenase (Q6F7X1; by sequence model)
- Actinobacillus pleuropneumoniae serotype 3 (strain JL03): mdh, Malate dehydrogenase (B0BQN0; by sequence model)
- Actinobacillus pleuropneumoniae serotype 5b (strain L20): mdh, Malate dehydrogenase (A3N1U6; by sequence model)
- Actinobacillus pleuropneumoniae serotype 7 (strain AP76): mdh, Malate dehydrogenase (B3H269; by sequence model)
- Actinobacillus succinogenes (strain ATCC 55618 / DSM 22257 / CCUG 43843 / 130Z): mdh, Malate dehydrogenase (Q5U907; by sequence model)
- Actinoplanes missouriensis: mdh, Malate dehydrogenase (P19977; by sequence model)
- Aeromonas hydrophila subsp. hydrophila (strain ATCC 7966 / DSM 30187 / BCRC 13018 / CCUG 14551 / JCM 1027 / KCTC 2358 / NCIMB 9240 / NCTC 8049): mdh, Malate dehydrogenase (A0KG16; by sequence model)
- Aeromonas salmonicida (strain A449): mdh, Malate dehydrogenase (A4SIV0; by sequence model)
- Agrobacterium fabrum (strain C58 / ATCC 33970) (Agrobacterium tumefaciens (strain C58)): mdh, Malate dehydrogenase (Q7CWK7; by sequence model)
- Akkermansia muciniphila (strain ATCC BAA-835 / DSM 22959 / JCM 33894 / BCRC 81048 / CCUG 64013 / CIP 107961 / Muc): mdh, Malate dehydrogenase (B2UKY5; by sequence model)
- Albidiferax ferrireducens (strain ATCC BAA-621 / DSM 15236 / T118) (Rhodoferax ferrireducens): mdh2, Malate dehydrogenase 2 (Q21VT3; by sequence model); mdh1, Malate dehydrogenase 1 (Q21XH1; by sequence model)
- Alcanivorax borkumensis (strain ATCC 700651 / DSM 11573 / NCIMB 13689 / SK2): mdh, Malate dehydrogenase (Q0VQ52; by sequence model)
- Aliarcobacter butzleri (strain RM4018) (Arcobacter butzleri): mdh, Malate dehydrogenase (A8EUE8; by similarity)
- Aliivibrio fischeri (strain ATCC 700601 / ES114) (Vibrio fischeri): mdh, Malate dehydrogenase (Q5E875; by sequence model)
- Aliivibrio fischeri (strain MJ11) (Vibrio fischeri): mdh, Malate dehydrogenase (B5FGF5; by sequence model)
- Aliivibrio salmonicida (strain LFI1238) (Vibrio salmonicida (strain LFI1238)): mdh, Malate dehydrogenase (B6EL39; by sequence model)
- Alkalilimnicola ehrlichii (strain ATCC BAA-1101 / DSM 17681 / MLHE-1): mdh, Malate dehydrogenase (Q0ABE6; by sequence model)
- Anaeromyxobacter dehalogenans (strain 2CP-C): mdh1, Malate dehydrogenase 1 (Q2IIC2; by sequence model); mdh2, Malate dehydrogenase 2 (Q2IK16; by sequence model)
- Anaplasma marginale (strain Florida): mdh, Malate dehydrogenase (B9KIH0; by sequence model)
- Anaplasma marginale (strain St. Maries): mdh, Malate dehydrogenase (Q5PAV3; by sequence model)
- Anaplasma phagocytophilum (strain HZ): mdh, Malate dehydrogenase (Q2GK85; by sequence model)
- Anoxybacillus flavithermus (strain DSM 21510 / WK1): mdh, Malate dehydrogenase (B7GGT8; by sequence model)
- Aquaspirillum arcticum: mdh, Malate dehydrogenase (Q9ZF99; by sequence model)
- Aquifex aeolicus (strain VF5): mdh2, Malate dehydrogenase 2 (O67581; by similarity); mdh1, Malate dehydrogenase 1 (O67655; by sequence model)
- Aromatoleum aromaticum (strain DSM 19018 / LMG 30748 / EbN1) (Azoarcus sp. (strain EbN1)): mdh, Malate dehydrogenase (Q5NYA9; by sequence model)
- Azoarcus olearius: mdh, Malate dehydrogenase (A1K5Q9; by sequence model)
- Azorhizobium caulinodans (strain ATCC 43989 / DSM 5975 / JCM 20966 / LMG 6465 / NBRC 14845 / NCIMB 13405 / ORS 571): mdh, Malate dehydrogenase (A8ILC6; by sequence model)
- Bacillus anthracis: mdh, Malate dehydrogenase (Q6HSF4; by sequence model)
- Bacillus anthracis (strain A0248): mdh, Malate dehydrogenase (C3PAI1; by sequence model)
- Bacillus anthracis (strain CDC 684 / NRRL 3495): mdh, Malate dehydrogenase (C3L8X1; by sequence model)
- Bacillus cereus (strain 03BB102): mdh, Malate dehydrogenase (C1EUT6; by sequence model)
- Bacillus cereus (strain AH187): mdh, Malate dehydrogenase (B7HRN2; by sequence model)
- Bacillus cereus (strain AH820): mdh, Malate dehydrogenase (B7JRW5; by sequence model)
- Bacillus cereus (strain ATCC 10987 / NRS 248): mdh, Malate dehydrogenase (Q72ZE5; by sequence model)
- Bacillus cereus (strain ATCC 14579 / DSM 31 / CCUG 7414 / JCM 2152 / NBRC 15305 / NCIMB 9373 / NCTC 2599 / NRRL B-3711): mdh, Malate dehydrogenase (Q817F9; by sequence model)
- Bacillus cereus (strain B4264): mdh, Malate dehydrogenase (B7HFA6; by sequence model)
- Bacillus cereus (strain G9842): mdh, Malate dehydrogenase (B7IJZ0; by sequence model)
- Bacillus cereus (strain Q1): mdh, Malate dehydrogenase (B9J092; by sequence model)
- Bacillus cereus (strain ZK / E33L): mdh, Malate dehydrogenase (Q633K5; by sequence model)
- Bacillus cytotoxicus (strain DSM 22905 / CIP 110041 / 391-98 / NVH 391-98): mdh, Malate dehydrogenase (A7GTN7; by sequence model)
- Bacillus israeli: mdh, Malate dehydrogenase (Q59202; by sequence model)
- Bacillus licheniformis (strain ATCC 14580 / DSM 13 / JCM 2505 / CCUG 7422 / NBRC 12200 / NCIMB 9375 / NCTC 10341 / NRRL NRS-1264 / Gibson 46): mdh, Malate dehydrogenase (Q65G89; by sequence model)
- Bacillus mycoides (strain KBAB4) (Bacillus weihenstephanensis): mdh, Malate dehydrogenase (A9VJQ4; by sequence model)
- Bacillus pumilus (strain SAFR-032): mdh, Malate dehydrogenase (A8FG47; by sequence model)
- Bacillus subtilis (strain 168): mdh, Malate dehydrogenase (P49814; by sequence model)
- Bacillus thuringiensis (strain Al Hakam): mdh, Malate dehydrogenase (A0RJJ0; by sequence model)
- Bacillus thuringiensis subsp. konkukian (strain 97-27): mdh, Malate dehydrogenase (Q6HCU0; by sequence model)
- Bacillus velezensis (strain DSM 23117 / BGSC 10A6 / LMG 26770 / FZB42) (Bacillus amyloliquefaciens subsp. plantarum): mdh, Malate dehydrogenase (A7Z7J8; by sequence model)
- Bacteroides fragilis (strain ATCC 25285 / DSM 2151 / CCUG 4856 / JCM 11019 / LMG 10263 / NCTC 9343 / Onslow / VPI 2553 / EN-2): mdh, Malate dehydrogenase (Q5L8Z8; by sequence model)
- Bacteroides fragilis (strain YCH46): mdh, Malate dehydrogenase (Q64P62; by sequence model)
- Bacteroides thetaiotaomicron (strain ATCC 29148 / DSM 2079 / JCM 5827 / CCUG 10774 / NCTC 10582 / VPI-5482 / E50): mdh, Malate dehydrogenase (Q8A0W0; by sequence model)
- Bartonella bacilliformis (strain ATCC 35685 / KC583 / Herrer 020/F12,63): mdh, Malate dehydrogenase (A1UQV8; by sequence model)
- Bartonella henselae (strain ATCC 49882 / DSM 28221 / CCUG 30454 / Houston 1) (Rochalimaea henselae): mdh, Malate dehydrogenase (Q6G1M0; by sequence model)
- Bartonella quintana (strain Toulouse) (Rochalimaea quintana): mdh, Malate dehydrogenase (Q6FYD0; by sequence model)
- Bartonella tribocorum (strain DSM 28219 / CCUG 45778 / CIP 105476 / IBS 506): mdh, Malate dehydrogenase (A9IZV5; by sequence model)
- Bdellovibrio bacteriovorus (strain ATCC 15356 / DSM 50701 / NCIMB 9529 / HD100): mdh, Malate dehydrogenase (P61973; by sequence model)
- Beijerinckia indica subsp. indica (strain ATCC 9039 / DSM 1715 / NCIMB 8712): mdh, Malate dehydrogenase (B2IG85; by sequence model)
- Beta vulgaris (Sugar beet): NR1, Malate dehydrogenase, cytoplasmic (Q9SML8; by sequence model)
- Bordetella avium (strain 197N): mdh, Malate dehydrogenase (Q2L068; by sequence model)
- Bordetella bronchiseptica (strain ATCC BAA-588 / NCTC 13252 / RB50) (Alcaligenes bronchisepticus): mdh, Malate dehydrogenase (Q7WD94; by sequence model)
- Bordetella parapertussis (strain 12822 / ATCC BAA-587 / NCTC 13253): mdh, Malate dehydrogenase (Q7W5Q8; by sequence model)
- Bordetella pertussis (strain Tohama I / ATCC BAA-589 / NCTC 13251): mdh, Malate dehydrogenase (Q7VW97; by sequence model)
- Bordetella petrii (strain ATCC BAA-461 / DSM 12804 / CCUG 43448 / CIP 107267 / Se-1111R): mdh, Malate dehydrogenase (A9IIS3; by sequence model)
- Bos taurus (Bovine): MDH2, Malate dehydrogenase, mitochondrial (Q32LG3; by similarity); MDH1, Malate dehydrogenase, cytoplasmic (Q3T145; physiological direction left-to-right and right-to-left; by similarity); PHGDH, D-3-phosphoglycerate dehydrogenase (Q5EAD2; by similarity)
- Bradyrhizobium diazoefficiens (strain JCM 10833 / BCRC 13528 / IAM 13628 / NBRC 14792 / USDA 110): mdh, Malate dehydrogenase (Q89X59; by sequence model)
- Bradyrhizobium sp. (strain BTAi1 / ATCC BAA-1182): mdh, Malate dehydrogenase (A5E935; by sequence model)
- Bradyrhizobium sp. (strain ORS 278): mdh, Malate dehydrogenase (A4YKC5; by sequence model)
- Brassica napus (Rape): MDH1, Malate dehydrogenase 1, glyoxysomal (Q43743; by sequence model); MDH, Malate dehydrogenase, mitochondrial (Q43744); MDH2, Malate dehydrogenase 2, glyoxysomal (Q9XFW3; by sequence model)
- Brevundimonas diminuta (Pseudomonas diminuta): mdh, Malate dehydrogenase (P80542; by similarity)
- Brevundimonas vesicularis (Pseudomonas vesicularis): mdh, Malate dehydrogenase (P80543; by similarity)
- Brucella abortus (strain 2308): mdh, Malate dehydrogenase (Q2YLR9; by sequence model)
- Brucella abortus (strain S19): mdh, Malate dehydrogenase (B2S881; by sequence model)
- Brucella abortus biovar 1 (strain 9-941): mdh, Malate dehydrogenase (Q57AX1; by sequence model)
- Brucella anthropi (strain ATCC 49188 / DSM 6882 / CCUG 24695 / JCM 21032 / LMG 3331 / NBRC 15819 / NCTC 12168 / Alc 37) (Ochrobactrum anthropi): mdh, Malate dehydrogenase (A6WXE7; by sequence model)
- Brucella canis (strain ATCC 23365 / NCTC 10854 / RM-666): mdh, Malate dehydrogenase (A9M8R3; by sequence model)
- Brucella melitensis biotype 1 (strain ATCC 23456 / CCUG 17765 / NCTC 10094 / 16M): mdh, Malate dehydrogenase (Q8YJE7; by sequence model)
- Brucella melitensis biotype 2 (strain ATCC 23457): mdh, Malate dehydrogenase (C0RFH2; by sequence model)
- Brucella ovis (strain ATCC 25840 / 63/290 / NCTC 10512): mdh, Malate dehydrogenase (A5VSQ4; by sequence model)
- Brucella suis (strain ATCC 23445 / NCTC 10510): mdh, Malate dehydrogenase (B0CIT1; by sequence model)
- Brucella suis biovar 1 (strain 1330): mdh, Malate dehydrogenase (Q8FYF4; by sequence model)
- Burkholderia ambifaria (strain ATCC BAA-244 / DSM 16087 / CCUG 44356 / LMG 19182 / AMMD) (Burkholderia cepacia (strain AMMD)): mdh, Malate dehydrogenase (Q0BAF9; by sequence model)
- Burkholderia cenocepacia (strain ATCC BAA-245 / DSM 16553 / LMG 16656 / NCTC 13227 / J2315 / CF5610) (Burkholderia cepacia (strain J2315)): mdh, Malate dehydrogenase (B4EFB0; by sequence model)
- Burkholderia cenocepacia (strain HI2424): mdh, Malate dehydrogenase (A0AZ43; by sequence model)
- Burkholderia cepacia (Pseudomonas cepacia): mdh, Malate dehydrogenase (P80537; by sequence model)
- Burkholderia lata (strain ATCC 17760 / DSM 23089 / LMG 22485 / NCIMB 9086 / R18194 / 383): mdh, Malate dehydrogenase (Q393V1; by sequence model)
- Burkholderia mallei (strain ATCC 23344): mdh, Malate dehydrogenase (Q62AG8; by sequence model)
- Burkholderia mallei (strain NCTC 10229): mdh, Malate dehydrogenase (A2S105; by sequence model)
- Burkholderia mallei (strain NCTC 10247): mdh, Malate dehydrogenase (A3MBR2; by sequence model)
- Burkholderia mallei (strain SAVP1): mdh, Malate dehydrogenase (A1UZ10; by sequence model)
- Burkholderia multivorans (strain ATCC 17616 / 249): mdh, Malate dehydrogenase (A9AMD5; by sequence model)
- Burkholderia orbicola (strain AU 1054): mdh, Malate dehydrogenase (Q1BM38; by sequence model)
- Burkholderia orbicola (strain MC0-3): mdh, Malate dehydrogenase (B1K394; by sequence model)
- Burkholderia pseudomallei (strain 1106a): mdh, Malate dehydrogenase (A3P7Q9; by sequence model)
- Burkholderia pseudomallei (strain 1710b): mdh, Malate dehydrogenase (Q3JKE9; by sequence model)
- Burkholderia pseudomallei (strain 668): mdh, Malate dehydrogenase (A3NM97; by sequence model)
- Burkholderia pseudomallei (strain K96243): mdh, Malate dehydrogenase (P80536; by sequence model)
- Burkholderia thailandensis (strain ATCC 700388 / DSM 13276 / CCUG 48851 / CIP 106301 / E264): mdh2, Malate dehydrogenase 2 (Q2T4T8; by sequence model); mdh1, Malate dehydrogenase 1 (Q2T7J2; by sequence model)
- Burkholderia vietnamiensis (strain G4 / LMG 22486) (Burkholderia cepacia (strain R1808)): mdh1, Malate dehydrogenase 1 (A4JKE6; by sequence model); mdh2, Malate dehydrogenase 2 (A4JM71; by sequence model)
- Caldivirga maquilingensis (strain ATCC 700844 / DSM 13496 / JCM 10307 / IC-167): mdh, Malate dehydrogenase (A8MAC1; by similarity)
- Campylobacter jejuni subsp. jejuni serotype O:2 (strain ATCC 700819 / NCTC 11168): mdh, Probable malate dehydrogenase (Q9PHY2; by similarity)
- Candida albicans (strain SC5314 / ATCC MYA-2876) (Yeast): MDH1, Malate dehydrogenase, cytoplasmic (P83778; by sequence model)
- Capsicum annuum var. annuum (Red pepper): Malate dehydrogenase, mitochondrial (P86074; by similarity)
- Caulobacter sp. (strain K31): mdh, Malate dehydrogenase (B0T6C1; by sequence model)
- Caulobacter vibrioides (strain ATCC 19089 / CIP 103742 / CB 15) (Caulobacter crescentus): mdh, Malate dehydrogenase (Q9A2B1; by sequence model)
- Caulobacter vibrioides (strain NA1000 / CB15N) (Caulobacter crescentus): mdh, Malate dehydrogenase (B8GVT2; by sequence model)
- Cellvibrio japonicus (strain Ueda107) (Pseudomonas fluorescens subsp. cellulosa): mdh, Malate dehydrogenase (B3PHI3; by sequence model)
- Cereibacter sphaeroides (strain ATCC 17023 / DSM 158 / JCM 6121 / CCUG 31486 / LMG 2827 / NBRC 12203 / NCIMB 8253 / ATH 2.4.1.) (Rhodobacter sphaeroides): mdh, Malate dehydrogenase (Q3IZ83; by sequence model)
- Cereibacter sphaeroides (strain ATCC 17025 / ATH 2.4.3) (Rhodobacter sphaeroides): mdh, Malate dehydrogenase (A4WNM7; by sequence model)
- Cereibacter sphaeroides (strain ATCC 17029 / ATH 2.4.9) (Rhodobacter sphaeroides): mdh, Malate dehydrogenase (A3PN14; by sequence model)
- Cereibacter sphaeroides (strain KD131 / KCTC 12085) (Rhodobacter sphaeroides): mdh, Malate dehydrogenase (B9KNB4; by sequence model)
- Chelativorans sp. (strain BNC1): mdh, Malate dehydrogenase (Q11CV9; by sequence model)
- Chlamydia abortus (strain DSM 27085 / S26/3) (Chlamydophila abortus): mdh, Malate dehydrogenase (Q5L5E3; by sequence model)
- Chlamydia caviae (strain ATCC VR-813 / DSM 19441 / 03DC25 / GPIC) (Chlamydophila caviae): mdh, Malate dehydrogenase (Q822E9; by sequence model)
- Chlamydia felis (strain Fe/C-56) (Chlamydophila felis): mdh, Malate dehydrogenase (Q255I4; by sequence model)
- Chlamydia muridarum (strain MoPn / Nigg): mdh, Malate dehydrogenase (Q9PK18; by sequence model)
- Chlamydia pneumoniae (Chlamydophila pneumoniae): mdh, Malate dehydrogenase (Q9Z6N1; by sequence model)
- Chlamydia trachomatis serovar A (strain ATCC VR-571B / DSM 19440 / HAR-13): mdh, Malate dehydrogenase (Q3KLX8; by sequence model)
- Chlamydia trachomatis serovar D (strain ATCC VR-885 / DSM 19411 / UW-3/Cx): mdh, Malate dehydrogenase (O84381; by sequence model)
- Chlamydia trachomatis serovar L2 (strain ATCC VR-902B / DSM 19102 / 434/Bu): mdh, Malate dehydrogenase (B0B7U5; by sequence model)
- Chlamydia trachomatis serovar L2b (strain UCH-1/proctitis): mdh, Malate dehydrogenase (B0BC10; by sequence model)
- Chlamydomonas reinhardtii (Chlamydomonas smithii): Malate dehydrogenase, mitochondrial (Q42686; by sequence model)
- Chlorobaculum parvum (strain DSM 263 / NCIMB 8327) (Chlorobium vibrioforme subsp. thiosulfatophilum): mdh, Malate dehydrogenase (B3QPY9; by sequence model)
- Chlorobaculum tepidum (strain ATCC 49652 / DSM 12025 / NBRC 103806 / TLS) (Chlorobium tepidum): mdh, Malate dehydrogenase (P80039; by sequence model)
- Chlorobium chlorochromatii (strain CaD3): mdh, Malate dehydrogenase (Q3AS98; by sequence model)
- Chlorobium limicola (strain DSM 245 / NBRC 103803 / 6330): mdh, Malate dehydrogenase (B3EEE5; by sequence model)
- Chlorobium luteolum (strain DSM 273 / BCRC 81028 / 2530) (Pelodictyon luteolum): mdh, Malate dehydrogenase (Q3B2R4; by sequence model)
- Chlorobium phaeobacteroides (strain BS1): mdh, Malate dehydrogenase (B3EP06; by sequence model)
- Chlorobium phaeobacteroides (strain DSM 266 / SMG 266 / 2430): mdh, Malate dehydrogenase (A1BHN9; by sequence model)
- Chlorobium phaeovibrioides (strain DSM 265 / 1930) (Prosthecochloris vibrioformis (strain DSM 265)): mdh, Malate dehydrogenase (A4SFT4; by sequence model)
- Chloroflexus aggregans (strain MD-66 / DSM 9485): mdh, Malate dehydrogenase (B8GDA2; by sequence model)
- Chloroflexus aurantiacus (strain ATCC 29364 / DSM 637 / Y-400-fl): mdh, Malate dehydrogenase (B9LLP6; by sequence model)
- Chloroflexus aurantiacus (strain ATCC 29366 / DSM 635 / J-10-fl): mdh, Malate dehydrogenase (P80040; by sequence model)
- Chloroherpeton thalassium (strain ATCC 35110 / GB-78): mdh, Malate dehydrogenase (B3QSH8; by sequence model)
- Chromobacterium violaceum (strain ATCC 12472 / DSM 30191 / JCM 1249 / CCUG 213 / NBRC 12614 / NCIMB 9131 / NCTC 9757 / MK): mdh, Malate dehydrogenase (Q7NZ60; by sequence model)
- Citrifermentans bemidjiense (strain ATCC BAA-1014 / DSM 16622 / JCM 12645 / Bem) (Geobacter bemidjiensis): mdh, Malate dehydrogenase (B5EIU8; by sequence model)
- Citrobacter koseri (strain ATCC BAA-895 / CDC 4225-83 / SGSC4696): mdh, Malate dehydrogenase (A8AQC8; by sequence model)
- Citrullus lanatus (Watermelon) (Citrullus vulgaris): MMDH, Malate dehydrogenase, mitochondrial (P17783; by sequence model); Malate dehydrogenase, glyoxysomal (P19446; by sequence model)
- Colwellia psychrerythraea (strain 34H / ATCC BAA-681) (Vibrio psychroerythus): mdh, Malate dehydrogenase (Q47VL0; by sequence model)
- Corynebacterium diphtheriae (strain ATCC 700971 / NCTC 13129 / Biotype gravis): mdh, Malate dehydrogenase (P61974; by sequence model)
- Corynebacterium efficiens (strain DSM 44549 / YS-314 / AJ 12310 / JCM 11189 / NBRC 100395): mdh, Malate dehydrogenase (Q8FN62; by sequence model)
- Corynebacterium glutamicum (strain R): mdh, Malate dehydrogenase (A4QGA0; by sequence model)
- Corynebacterium jeikeium (strain K411): mdh, Malate dehydrogenase (Q4JWV0; by sequence model)
- Coxiella burnetii (strain CbuG_Q212) (Coxiella burnetii (strain Q212)): mdh, Malate dehydrogenase (B6IZN7; by sequence model)
- Coxiella burnetii (strain CbuK_Q154) (Coxiella burnetii (strain Q154)): mdh, Malate dehydrogenase (B6J7Q0; by sequence model)
- Coxiella burnetii (strain Dugway 5J108-111): mdh, Malate dehydrogenase (A9KFT9; by sequence model)
- Coxiella burnetii (strain RSA 331 / Henzerling II): mdh, Malate dehydrogenase (A9NDV1; by sequence model)
- Coxiella burnetii (strain RSA 493 / Nine Mile phase I): mdh, Malate dehydrogenase (Q83C87; by sequence model)
- Cronobacter sakazakii (strain ATCC BAA-894) (Enterobacter sakazakii): mdh, Malate dehydrogenase (A7MNR3; by sequence model)
- Cucumis sativus (Cucumber): MDHG, Malate dehydrogenase, glyoxysomal (P46488; by sequence model)
- Cupriavidus metallidurans (strain ATCC 43123 / DSM 2839 / NBRC 102507 / CH34) (Ralstonia metallidurans): mdh, Malate dehydrogenase (Q1LKG0; by sequence model)
- Cupriavidus necator (strain ATCC 17699 / DSM 428 / KCTC 22496 / NCIMB 10442 / H16 / Stanier 337) (Ralstonia eutropha): mdh, Malate dehydrogenase (Q0K8F5; by sequence model)
- Cupriavidus pinatubonensis (strain JMP 134 / LMG 1197) (Cupriavidus necator (strain JMP 134)): mdh, Malate dehydrogenase (Q46YU4; by sequence model)
- Cupriavidus taiwanensis (strain DSM 17343 / BCRC 17206 / CCUG 44338 / CIP 107171 / LMG 19424 / R1) (Ralstonia taiwanensis (strain LMG 19424)): mdh, Malate dehydrogenase (B3R570; by sequence model)
- Cutibacterium acnes (strain DSM 16379 / KPA171202) (Propionibacterium acnes): mdh, Malate dehydrogenase (Q6A6Z5; by sequence model)
- Cytophaga hutchinsonii (strain ATCC 33406 / DSM 1761 / CIP 103989 / NBRC 15051 / NCIMB 9469 / D465): mdh, Malate dehydrogenase (Q11QQ3; by sequence model)
- Dechloromonas aromatica (strain RCB): mdh, Malate dehydrogenase (Q47C34; by sequence model)
- Dehalococcoides mccartyi (strain ATCC BAA-2100 / JCM 16839 / KCTC 5957 / BAV1): mdh, Malate dehydrogenase (A5FS18; by sequence model)
- Dehalococcoides mccartyi (strain ATCC BAA-2266 / KCTC 15142 / 195) (Dehalococcoides ethenogenes (strain 195)): mdh, Malate dehydrogenase (Q3Z9A4; by sequence model)
- Dehalococcoides mccartyi (strain CBDB1): mdh, Malate dehydrogenase (Q3ZZJ7; by sequence model)
- Deinococcus deserti (strain DSM 17065 / CIP 109153 / LMG 22923 / VCD115): mdh, Malate dehydrogenase (C1CY73; by sequence model)
- Deinococcus geothermalis (strain DSM 11300 / CIP 105573 / AG-3a): mdh, Malate dehydrogenase (Q1IWC9; by sequence model)
- Deinococcus radiodurans (strain ATCC 13939 / DSM 20539 / JCM 16871 / CCUG 27074 / LMG 4051 / NBRC 15346 / NCIMB 9279 / VKM B-1422 / R1): mdh, Malate dehydrogenase (Q9RXI8; by sequence model)
- Delftia acidovorans (Pseudomonas acidovorans) (Comamonas acidovorans): mdh, Malate dehydrogenase (P80539; by sequence model)
- Delftia acidovorans (strain DSM 14801 / SPH-1): mdh, Malate dehydrogenase (A9BVK0; by sequence model)
- Desulforamulus reducens (strain ATCC BAA-1160 / DSM 100696 / MI-1) (Desulfotomaculum reducens): mdh, Malate dehydrogenase (A4J5N8; by sequence model)
- Desulforudis audaxviator (strain MP104C): mdh, Malate dehydrogenase (B1I3T1; by sequence model)
- Desulfotalea psychrophila (strain LSv54 / DSM 12343): mdh, Malate dehydrogenase (Q6AQI3; by sequence model)
- Dictyostelium discoideum (Social amoeba): mdhB, Probable malate dehydrogenase 2, mitochondrial (Q54D04); mdhA, Probable malate dehydrogenase 1 (Q54GE6); mdhC, Probable malate dehydrogenase 3 (Q54VM2)
- Dinoroseobacter shibae (strain DSM 16493 / NCIMB 14021 / DFL 12): mdh, Malate dehydrogenase (A8LJK6; by sequence model)
- Echinococcus granulosus (Hydatid tapeworm): MDH, Malate dehydrogenase, cytoplasmic (Q04820; by sequence model)
- Edwardsiella ictaluri (strain 93-146): mdh, Malate dehydrogenase (C5BF98; by sequence model)
- Ehrlichia canis (strain Jake): mdh, Malate dehydrogenase (Q3YS64; by sequence model)
- Ehrlichia chaffeensis (strain ATCC CRL-10679 / Arkansas): mdh, Malate dehydrogenase (Q2GGI2; by sequence model)
- Ehrlichia ruminantium (strain Gardel): mdh, Malate dehydrogenase (Q5FGT9; by sequence model)
- Ehrlichia ruminantium (strain Welgevonden): mdh, Malate dehydrogenase (Q5HBC0; by sequence model)
- Ehrlichia sennetsu (strain ATCC VR-367 / Miyayama) (Neorickettsia sennetsu): mdh, Malate dehydrogenase (Q2GCH6; by sequence model)
- Enterobacter sp. (strain 638): mdh, Malate dehydrogenase (A4WF48; by sequence model)
- Erwinia tasmaniensis (strain DSM 17950 / CFBP 7177 / CIP 109463 / NCPPB 4357 / Et1/99): mdh, Malate dehydrogenase (B2VGW7; by sequence model)
- Escherichia coli (strain 55989 / EAEC): mdh, Malate dehydrogenase (B7LHU4; by sequence model)
- Escherichia coli (strain ATCC 8739 / DSM 1576 / NBRC 3972 / NCIMB 8545 / WDCM 00012 / Crooks): mdh, Malate dehydrogenase (B1IQP3; by sequence model)
- Escherichia coli (strain K12 / DH10B): mdh, Malate dehydrogenase (B1XHK9; by sequence model)
- Escherichia coli (strain K12 / MC4100 / BW2952): mdh, Malate dehydrogenase (C4ZSX4; by sequence model)
- Escherichia coli (strain SE11): mdh, Malate dehydrogenase (B6I1V4; by sequence model)
- Escherichia coli (strain SMS-3-5 / SECEC): mdh, Malate dehydrogenase (B1LGK2; by sequence model)
- Escherichia coli (strain UTI89 / UPEC): mdh, Malate dehydrogenase (Q1R6A3; by sequence model)
- Escherichia coli O127:H6 (strain E2348/69 / EPEC): mdh, Malate dehydrogenase (B7UJW8; by sequence model)
- Escherichia coli O139:H28 (strain E24377A / ETEC): mdh, Malate dehydrogenase (A7ZSD0; by sequence model)
- Escherichia coli O157:H7: mdh, Malate dehydrogenase (P61891; by sequence model)
- Escherichia coli O157:H7 (strain EC4115 / EHEC): mdh, Malate dehydrogenase (B5YSW2; by sequence model)
- Escherichia coli O17:K52:H18 (strain UMN026 / ExPEC): mdh, Malate dehydrogenase (B7NDL4; by sequence model)
- Escherichia coli O1:K1 / APEC: mdh, Malate dehydrogenase (A1AGC9; by sequence model)
- Escherichia coli O45:K1 (strain S88 / ExPEC): mdh, Malate dehydrogenase (B7MBZ7; by sequence model)
- Escherichia coli O6:H1 (strain CFT073 / ATCC 700928 / UPEC): mdh, Malate dehydrogenase (P61890; by sequence model)
- Escherichia coli O6:K15:H31 (strain 536 / UPEC): mdh, Malate dehydrogenase (Q0TCN0; by sequence model)
- Escherichia coli O7:K1 (strain IAI39 / ExPEC): mdh, Malate dehydrogenase (B7NKU9; by sequence model)
- Escherichia coli O8 (strain IAI1): mdh, Malate dehydrogenase (B7M0U8; by sequence model)
- Escherichia coli O81 (strain ED1a): mdh, Malate dehydrogenase (B7N0M1; by sequence model)
- Escherichia coli O9:H4 (strain HS): mdh, Malate dehydrogenase (A8A545; by sequence model)
- Escherichia fergusonii (strain ATCC 35469 / DSM 13698 / CCUG 18766 / IAM 14443 / JCM 21226 / LMG 7866 / NBRC 102419 / NCTC 12128 / CDC 0568-73): mdh, Malate dehydrogenase (B7LRL0; by sequence model)
- Eucalyptus gunnii (Cider gum): MDH, Malate dehydrogenase, mitochondrial (P46487; by sequence model)
- Felis catus (Cat) (Felis silvestris catus): MDH2, Malate dehydrogenase, mitochondrial (K0J107; by similarity); MDH1, Malate dehydrogenase, cytoplasmic (Q7YRU4; physiological direction left-to-right and right-to-left; by similarity)
- Flavobacterium johnsoniae (strain ATCC 17061 / DSM 2064 / JCM 8514 / BCRC 14874 / CCUG 350202 / NBRC 14942 / NCIMB 11054 / UW101) (Cytophaga johnsonae): mdh, Malate dehydrogenase (A5FHP3; by sequence model)
- Fragaria ananassa (Strawberry) (Fragaria chiloensis x Fragaria virginiana): MMDHI, Malate dehydrogenase, mitochondrial (P83373; curator inference)
- Francisella novicida: mdh, Malate dehydrogenase (Q8GNM0; by sequence model)
- Francisella philomiragia subsp. philomiragia (strain ATCC 25017 / CCUG 19701 / FSC 153 / O#319-036): mdh, Malate dehydrogenase (B0TZT2; by sequence model)
- Francisella tularensis subsp. holarctica (strain FTNF002-00 / FTA): mdh, Malate dehydrogenase (A7NC13; by sequence model)
- Francisella tularensis subsp. holarctica (strain LVS): mdh, Malate dehydrogenase (Q2A3K7; by sequence model)
- Francisella tularensis subsp. mediasiatica (strain FSC147): mdh, Malate dehydrogenase (B2SH29; by sequence model)
- Francisella tularensis subsp. novicida (strain ATCC 15482 / CCUG 33449 / U112): mdh, Malate dehydrogenase (A0Q6K3; by sequence model)
- Francisella tularensis subsp. tularensis (strain FSC 198): mdh, Malate dehydrogenase (Q14IT0; by sequence model)
- Francisella tularensis subsp. tularensis (strain WY96-3418): mdh, Malate dehydrogenase (A4IY35; by sequence model)
- Frankia alni (strain DSM 45986 / CECT 9034 / ACN14a): mdh, Malate dehydrogenase (Q0RE66; by sequence model)
- Frankia casuarinae (strain DSM 45818 / CECT 9043 / HFP020203 / CcI3): mdh, Malate dehydrogenase (Q2J7E7; by sequence model)
- Gallus gallus (Chicken): MDH1, Malate dehydrogenase, cytoplasmic (Q5ZME2)
- Geobacillus kaustophilus (strain HTA426): mdh, Malate dehydrogenase (Q5KWB7; by sequence model)
- Geobacillus sp. (strain WCH70): mdh, Malate dehydrogenase (C5D654; by sequence model)
- Geobacillus thermodenitrificans: mdh, Malate dehydrogenase (Q9X4K8; by sequence model)
- Geobacillus thermodenitrificans (strain NG80-2): mdh, Malate dehydrogenase (A4IRP9; by sequence model)
- Geobacter metallireducens (strain ATCC 53774 / DSM 7210 / GS-15): mdh, Malate dehydrogenase (Q39VY0; by sequence model)
- Geobacter sp. (strain M21): mdh, Malate dehydrogenase (C6E487; by sequence model)
- Geobacter sulfurreducens (strain ATCC 51573 / DSM 12127 / PCA): mdh, Malate dehydrogenase (Q74D53; by sequence model)
- Geotalea daltonii (strain DSM 22248 / JCM 15807 / FRC-32) (Geobacter daltonii): mdh, Malate dehydrogenase (B9M1D2; by sequence model)
- Geotalea uraniireducens (strain Rf4) (Geobacter uraniireducens): mdh, Malate dehydrogenase (A5G3L2; by sequence model)
- Gillisella ampelina (strain ATCC BAA-846 / DSM 112012 / S4) (Agrobacterium vitis): mdh, Malate dehydrogenase (B9JTS9; by sequence model)
- Glaesserella parasuis serovar 5 (strain SH0165) (Haemophilus parasuis): mdh, Malate dehydrogenase (B8F5K4; by sequence model)
- Gloeobacter violaceus (strain ATCC 29082 / PCC 7421): mdh, Malate dehydrogenase (Q7NHJ3; by sequence model)
- Glycine max (Soybean) (Glycine hispida): Malate dehydrogenase, glyoxysomal (P37228; by sequence model)
- Haemophilus ducreyi (strain 35000HP / ATCC 700724): mdh, Malate dehydrogenase (Q7VP41; by sequence model)
- Haemophilus influenzae (strain 86-028NP): mdh, Malate dehydrogenase (Q4QL89; by sequence model)
- Haemophilus influenzae (strain ATCC 51907 / DSM 11121 / KW20 / Rd): mdh, Malate dehydrogenase (P44427)
- Haemophilus influenzae (strain PittEE): mdh, Malate dehydrogenase (A5UCQ1; by sequence model)
- Haemophilus influenzae (strain PittGG): mdh, Malate dehydrogenase (A5UIX3; by sequence model)
- Halalkalibacterium halodurans (strain ATCC BAA-125 / DSM 18197 / FERM 7344 / JCM 9153 / C-125) (Bacillus halodurans): mdh, Malate dehydrogenase (Q9K849; by sequence model)
- Halobacterium salinarum (strain ATCC 29341 / DSM 671 / R1): mdh, Malate dehydrogenase (B0R7Q0; by similarity)
- Halobacterium salinarum (strain ATCC 700922 / JCM 11081 / NRC-1) (Halobacterium halobium): mdh, Malate dehydrogenase (Q9HMV8; by similarity)
- Haloferax volcanii (strain ATCC 29605 / DSM 3757 / JCM 8879 / NBRC 14742 / NCIMB 2012 / VKM B-1768 / DS2) (Halobacterium volcanii): mdh, Malate dehydrogenase (Q9P9L2; by similarity)
- Halorhodospira halophila (strain DSM 244 / SL1) (Ectothiorhodospira halophila (strain DSM 244 / SL1)): mdh, Malate dehydrogenase (A1WV94; by sequence model)
- Helicobacter hepaticus (strain ATCC 51449 / 3B1): mdh, Malate dehydrogenase (Q7VFV4; by similarity)
- Heliobacterium modesticaldum (strain ATCC 51547 / Ice1): mdh, Malate dehydrogenase (B0TCL9; by sequence model)
